Pathway figure: Comparative transcriptome and potential antiviral signaling pathways analysis of the gills in the red swamp crayfish, Procambarus clarkii infected with White Spot Syndrome Virus (WSSV)
Paper: Comparative transcriptome and potential antiviral signaling pathways analysis of the gills in the red swamp crayfish, Procambarus clarkii infected with White Spot Syndrome Virus (WSSV). Zhi-Qiang Du, et al. Genet Mol Biol. 2017 Jan-Mar;40(1):168-180. PMC5409774, F7
Text mining of the figure suggests these Homo sapiens genes: TLR2, RAC1, TOLLIP, TIRAP, FADD, LBP, CD14, TAB2, TRAF6, CD40, IRAK4, CTSK, CPO, TLR9, IRF3, TLR3

Caption: . Significant differentially expressed genes (DEGs) identified by KEGG involved in the Toll-like receptors (TLRs) signaling pathway. Red boxes indicate significantly increased expression, green boxes indicate significantly decreased expression, and black boxes indicate unchanged expression.
